Pathway: D-ribose degradation
Organism: Rhodopirellula baltica (strain DSM 10527 / NCIMB 13988 / SH1)

Class: Carbohydrate metabolism

Sub-pathway: D-ribose 5-phosphate from beta-D-ribopyranose
Step 1 of 2: D-ribose pyranase, gene rbsD (RB3491), UniProt Q7UU60, EC 5.4.99.62
  beta-D-ribopyranose = beta-D-ribofuranose [RHEA:25432]
  Location: Cytoplasm
  Evidence for the pathway: by sequence model
